YdcR regulon
Methylotenera mobilis JLW8, RegPrecise 3

Regulator family: GntR/MocR
Regulator locus tag: Mmol_1442
Regulog: YdcR - Various betaproteobacteria
Regulator type: Transcription factor
Size: 3 genes in 1 operons
Method: comparative genomics reconstruction; positions are relative to the first gene's start codon

Regulated operons:
Operon cysI-Mmol_1440-COG0348
  Site: ATCTGTTATGCTTTT-(9)-ATCTGTCTCTGTTAT at -123 (score 8.8)
  cysI (Mmol_1441): Sulfite reductase [NADPH] hemoprotein beta-component (EC 1.8.1.2)
  Mmol_1440: hypothetical protein
  COG0348 (Mmol_1439): Polyferredoxin
